EC 4.2.1.127: linalool dehydratase

Reaction catalysed:
- (S)-linalool = beta-myrcene + H2O
Comments:
- In absence of oxygen the bifunctional linalool dehydratase-isomerase can catalyze in vitro two reactions, the dehydration of linalool to myrcene and the isomerization of geraniol to linalool (the latter activity is classified as EC 5.4.4.4).
Class: Lyases (EC 4.-.-.-) > Carbon-oxygen lyases (EC 4.2.-.-) > Hydro-lyases (EC 4.2.1.-)
Rhea reactions: (S)-linalool = beta-myrcene + H2O (RHEA:30711)
Pathways recorded on its proteins:
- Terpene metabolism; monoterpene degradation (1)

Swiss-Prot proteins (1 in 1 organisms):
- Castellaniella defragrans (strain DSM 12143 / CCUG 39792 / 65Phen) (Alcaligenes defragrans): ldi (E1XUJ2)
